2-O-(3'-hydroxy)geranyl-3-O-geranyl-sn-glycerol-1-phospho-3'-sn-glycerol (cpd15814) in ModelSEED biochemistry

formula C46H80O9P, charge -1, mass 807.0

Synonyms: 2-O-(3'-hydroxy)geranyl-3-O-geranyl-sn-glycerol-1-phospho-3’-sn-glycerol

BiGG 3hdggpg

Formed in:
- H2O + 2-O-(3'-hydroxy)geranyl-3-O-geranyl-sn-glycerol-1-phospho-3'-sn-glycerol phosphate <=> Phosphate + 2-O-(3'-hydroxy)geranyl-3-O-geranyl-sn-glycerol-1-phospho-3'-sn-glycerol (rxn10488)
Consumed in:
- 7 NADPH + 7 H+ + 2-O-(3'-hydroxy)geranyl-3-O-geranyl-sn-glycerol-1-phospho-3'-sn-glycerol <=> 7 NADP + 2-O-(3'-hydroxy)phytanyl-3-O-phytanyl-sn-glycerol-1-phospho-3'-sn-glycerol (rxn10554)